Cbx3 (MGI:MGI:108515)
GO-CAM causal activity model. Organism: Mus musculus.

Annotated activities:
- Cbx3 acts causally upstream of or within negative regulation of DNA-templated transcription [PMID 10562550]
- Cbx3 has protein binding [PMID 15322135]
- Cbx3 has protein binding; input Spata24; occurs in spermatocyte [PMID 18418073]
Other statements:
- Cbx3 (located in chromatin) [PMID 16880268]
- Cbx3 (located in chromocenter) [PMID 15322135]
- Cbx3 (located in heterochromatin) [PMID 10562550]
- Cbx3 (located in nucleus) [PMID 20219459]